Pathway figure: Endothelial METRNL determines circulating METRNL level and maintains endothelial function against atherosclerosis
Paper: Endothelial METRNL determines circulating METRNL level and maintains endothelial function against atherosclerosis. Sili Zheng, et al. Acta Pharm Sin B. 2023 Apr;13(4):1568-1587. PMC10149902, F12
Automatic matches of the figure's words to Homo sapiens gene names (unchecked): METRNL, MICE, APOE

Caption: Endothelial METRNL is not only a major source for circulating METRNL but also a novel regulator in vascular health and disease. Using the classical endoplasmic reticulum (ER)–Golgi apparatus secretory pathway, endothelial cells secrete and, hence, determine the circulating level of METRNL, the deficiency of which causes endothelial dysfunction promoting the occurrence and development of atherosclerosis. Recombinant METRNL can rescue the endothelial dysfunction induced by METRNL deficiency.
